7-(5-amino-3,6-dioxocyclohexa-1,4-dien-1-yl)-7-hydroxy-2,6-dimethyl-3,5-dioxoheptanoyl-[rifamycin PKS] (cpd48648) in ModelSEED biochemistry

formula C29H41N4O14PR2S, charge 0; SMILES *[NH2+][C@@H](COP(=O)([O-])OCC(C)(C)[C@@H](O)C(=O)NCCC(=O)NCCSC(=O)C(C)C(=O)CC(=O)C(C)C(O)C1=CC(=O)C=C(N)C1=O)C(*)=O

MetaCyc CPD-21867

Formed in:
- Acceptor + 7-(3-amino-2,5-dihydroxyphenyl)-7-hydroxy-2,6-dimethyl-3,5-dioxoheptanoyl-[rifamycin PKS] <=> Donor-H2 + 7-(5-amino-3,6-dioxocyclohexa-1,4-dien-1-yl)-7-hydroxy-2,6-dimethyl-3,5-dioxoheptanoyl-[rifamycin PKS] (rxn57604)
Consumed in:
- 6 NADPH + 13 H+ + Malonyl-CoA + 6 D-methylmalonyl-CoA + 7-(5-amino-3,6-dioxocyclohexa-1,4-dien-1-yl)-7-hydroxy-2,6-dimethyl-3,5-dioxoheptanoyl-[rifamycin PKS] <=> 3 H2O + 6 NADP + 7 CoA + 7 CO2 + Rifamycin-Undecaketide-Acps (rxn57550)